Causal activity model. Organism: Mus musculus.

1. pyruvate carboxylase activity, enabled by Pcx [PMID 31006591]
   occurs in: mitochondrial matrix [PMID 26767982]
   part of: gluconeogenesis [PMID 23423574, PMID 31006591]
   provides input for step 2 (Mdh2 L-malate dehydrogenase (NAD+) activity)

2. L-malate dehydrogenase (NAD+) activity, enabled by Mdh2 [PMID 1203052]
   occurs in: mitochondrial matrix [PMID 5496232]
   part of: gluconeogenesis [PMID 12581790]
   provides input for step 4 (Slc25a10 malate transmembrane transporter activity); step 3 (Slc25a11 oxoglutarate:malate antiporter activity)

3. oxoglutarate:malate antiporter activity, enabled by Slc25a11 [PMID 4687397]
   occurs in: mitochondrial inner membrane [PMID 4687397]
   part of: gluconeogenesis [PMID 4687397]
   provides input for step 5 (Mdh1 L-malate dehydrogenase (NAD+) activity)

4. malate transmembrane transporter activity, enabled by Slc25a10 [PMID 16027120, PMID 9733776]
   occurs in: mitochondrial inner membrane [PMID 10567211, PMID 16027120]
   part of: gluconeogenesis [PMID 9733776]
   provides input for step 5 (Mdh1 L-malate dehydrogenase (NAD+) activity)

5. L-malate dehydrogenase (NAD+) activity, enabled by Mdh1 [PMID 7698769]
   occurs in: cytosol
   part of: gluconeogenesis [PMID 26315887]
   provides input for step 6 (Pck1 phosphoenolpyruvate carboxykinase (GTP) activity)

6. phosphoenolpyruvate carboxykinase (GTP) activity, enabled by Pck1 [PMID 10938127, PMID 15347677]
   occurs in: cytosol
   part of: gluconeogenesis [PMID 10938127, PMID 15347677, PMID 19643083, PMID 34156032]
   provides input for step 7 (Eno1 phosphopyruvate hydratase activity)

7. phosphopyruvate hydratase activity, enabled by Eno1 [PMID 30679508]
   occurs in: cytosol
   part of: gluconeogenesis [PMID 30679508]
   provides input for step 8 (Pgam1 phosphoglycerate mutase activity)

8. phosphoglycerate mutase activity, enabled by Pgam1 [PMID 11250083]
   occurs in: cytosol
   part of: gluconeogenesis [PMID 24958256]
   provides input for step 9 (Pgk1 phosphoglycerate kinase activity)

9. phosphoglycerate kinase activity, enabled by Pgk1 [PMID 4817529]
   occurs in: cytosol [PMID 4262895]
   part of: gluconeogenesis [PMID 19643083]
   provides input for step 10 (Gapdh glyceraldehyde-3-phosphate dehydrogenase (NAD+) (phosphorylating) activity)

10. glyceraldehyde-3-phosphate dehydrogenase (NAD+) (phosphorylating) activity, enabled by Gapdh [PMID 28258188]
   occurs in: cytosol
   part of: gluconeogenesis [PMID 28258188]
   provides input for step 12 (Aldoc fructose-bisphosphate aldolase activity); step 11 (Tpi1 triose-phosphate isomerase activity)

11. triose-phosphate isomerase activity, enabled by Tpi1 [PMID 19289113]
   occurs in: cytosol
   part of: gluconeogenesis [PMID 31891762]
   provides input for step 12 (Aldoc fructose-bisphosphate aldolase activity)

12. fructose-bisphosphate aldolase activity, enabled by Aldoc [PMID 4337889]
   occurs in: cytosol
   part of: gluconeogenesis [PMID 24958256]
   provides input for step 13 (Fbp1 fructose 1,6-bisphosphate 1-phosphatase activity)

13. fructose 1,6-bisphosphate 1-phosphatase activity, enabled by Fbp1 [PMID 30150719]
   occurs in: cytosol
   part of: gluconeogenesis [PMID 30150719]
   provides input for step 14 (Gpi1 glucose-6-phosphate isomerase activity)

14. glucose-6-phosphate isomerase activity, enabled by Gpi1 [PMID 6986434]
   occurs in: cytosol [PMID 6986434]
   part of: gluconeogenesis [PMID 31891762]
   provides input for step 15 (Slc37a4 glucose 6-phosphate:phosphate antiporter activity)

15. glucose 6-phosphate:phosphate antiporter activity, enabled by Slc37a4 [PMID 17006547, PMID 18337460]
   occurs in: endoplasmic reticulum membrane [PMID 17006547]
   part of: gluconeogenesis [PMID 28973635]
   provides input for step 17 (G6pc1 glucose-6-phosphatase activity); step 16 (G6pc3 glucose-6-phosphatase activity)

16. glucose-6-phosphatase activity, enabled by G6pc3 [PMID 15661744]
   occurs in: endoplasmic reticulum [PMID 15661744]
   part of: gluconeogenesis [PMID 15661744]

17. glucose-6-phosphatase activity, enabled by G6pc1 [PMID 29428299, PMID 8407995, PMID 8640227]
   occurs in: endoplasmic reticulum [PMID 8407995]
   part of: gluconeogenesis [PMID 33359667]

Gene products: Aldoc, Eno1, Fbp1, G6pc1, G6pc3, Gapdh, Gpi1, Mdh1, Mdh2, Pck1, Pcx, Pgam1, Pgk1, Slc25a10, Slc25a11, Slc37a4, Tpi1

Model: Gluconeogenesis 1 (Mouse)
Sourced from: gomodel:R-HSA-70263